ADP-L-glycero-D-manno-heptose (cpd03831) in ModelSEED biochemistry

formula C17H25N5O16P2, charge -2, mass 617.0; SMILES Nc1ncnc2c1ncn2[C@@H]1O[C@H](COP(=O)([O-])OP(=O)([O-])O[C@@H]2O[C@H]([C@@H](O)CO)[C@@H](O)[C@H](O)[C@@H]2O)[C@@H](O)[C@H]1O; InChIKey KMSFWBYFWSKGGR-DTBZDYEHSA-L

Synonyms: 2-[[[5-[(6-amino-9H-purin-9-yl)]-3,4-dihydroxy-tetrahydrofuran-2-yl]methoxy-hydroxy-phosphinoyl]oxy-hydroxy-phosphinoyl]oxy-6-(1,2-dihydroxyethyl)tetrahydropyran-3,4,5-triol; ADP-L-glycero-beta-D-manno-heptose; ADP-L-glycero-beta-D-manno-heptose dianion

KEGG C06398; MetaCyc ADP-L-GLYCERO-D-MANNO-HEPTOSE; ChEBI 61506; BiGG adphep_LD

Formed in:
- ADP-D-glycero-D-manno-heptose <=> ADP-L-glycero-D-manno-heptose (rxn03511, EC 5.1.3.20)
- ADP-D-glycero-D-manno-heptose <=> ADP-L-glycero-D-manno-heptose (rxn29988, EC 5.1.3.20)
- ADP + H+ => kdo2-lipid iva + ADP-L-glycero-D-manno-heptose (rxn40896)
Consumed in:
- kdo2-lipid a + ADP-L-glycero-D-manno-heptose <=> ADP + H+ + heptosyl-kdo2-lipidA (rxn08710, EC 2.4.-.-)
- ADP-L-glycero-D-manno-heptose + heptosyl-kdo2-lipidA <=> ADP + H+ + heptosyl-heptosyl-kdo2-lipidA (rxn08711, EC 2.-.-.-)
- ADP-L-glycero-D-manno-heptose + phospho-heptosyl-heptosyl-kdo2-lipidA <=> ADP + H+ + heptosyl-phospho-heptosyl-heptosyl-kdo2-lipidA (rxn08712)
- ADP-L-glycero-D-manno-heptose + glucosyl-glucosyl-galactosyl-glucosyl-inner core oligosaccharide lipid A <=> ADP + H+ + core oligosaccharide lipid A (rxn08713)
- 2 UDP-glucose + 2 CDPethanolamine + 3 CMP-KDO + kdo2-lipid a + 3 ADP-L-glycero-D-manno-heptose <=> 3 ADP + 2 UDP + 3 CMP + 3 H+ + 2 CDP + lipopolysaccharide (Ecoli) (rxn10088)
- 2 UDP-glucose + UDP-galactose + ADP-D-glycero-D-manno-heptose + ADP-L-glycero-D-manno-heptose + KDO-lipidIV-A-HP + ADP-L-glycero-D-manno-heptose-7-phosphate <=> 3 ADP + 3 UDP + core-lps-hp (rxn10909)
- ATP + ADP-L-glycero-D-manno-heptose <=> ADP + H+ + ADP-L-glycero-D-manno-heptose-7-phosphate (rxn10972)
- kdo2-lipid iva + ADP-L-glycero-D-manno-heptose <=> ADP + H+ + heptosyl-Kdo2-lipid IVA (rxn26092)
- ADP-L-glycero-D-manno-heptose + glucosyl-(heptosyl)2-Kdo2-lipid A-phosphate <=> ADP + H+ + glucosyl-(heptosyl)3-Kdo2-lipid A-phosphate (rxn26108, EC 2.4.-.-)
- ADP-L-glycero-D-manno-heptose + galactosyl-(glucosyl)3-(heptosyl)3-Kdo2-lipid A-bisphosphate => ADP + lipid A-core (rxn26117, EC 2.4.-.-)
- 2 ATP + 2 UDP-glucose + UDP-N-acetylglucosamine + 2 UDP-galactose + kdo2-lipid a + 3 ADP-L-glycero-D-manno-heptose + undecaprenyl phosphate-4-amino-4-deoxy-L-arabinose + 0.04 Phosphatidylethanolamine (S. typhimurium) <=> 5 ADP + 5 UDP + 9 H+ + di-trans,poly-cis-Undecaprenyl phosphate + 0.04 1,2 diacylglycerol (S. typhimurium) + lipopolysaccharide core in salmonella (rxn30492)
- ADP-L-glycero-D-manno-heptose + galactosyl-(glucosyl)3-(heptosyl)3-Kdo2-lipid A-bisphosphate <=> ADP + H+ + core oligosaccharide-lipid A (E. coli K-12 core type) (no GlcNAc) (rxn42298, EC 2.4.1.M47)
- ADP-L-glycero-D-manno-heptose + heptosyl-kdo2-lipidA => ADP + H+ + L-alpha-D-Hep-(1->3)-L-alpha-D-Hep-(1->5)-[alpha-Kdo-(2->4)]-alpha-Kdo-(2->6)-lipid A (rxn49829)
- ADP-L-glycero-D-manno-heptose + alpha-D-Glc-(1->3)-L-alpha-D-Hep-(1->3)-4-O-PO3(2-)-L-alpha-D-Hep-(1->5)-[alpha-Kdo-(2->4)]-alpha-Kdo-(2->6)-lipid A => ADP + H+ + alpha-D-Glc-(1->3)-[L-alpha-D-Hep-(1->7)]-L-alpha-D-Hep-(1->3)-4-O-PO3(2-)-L-alpha-D-Hep-(1->5)-[alpha-Kdo-(2->4)]-alpha-Kdo-(2->6)-lipid A (rxn49918)
- ADP-L-glycero-D-manno-heptose + alpha-D-Glc-(1->2)-alpha-D-Glc-(1->3)-[alpha-D-Gal-(1->6)]-alpha-D-Glc-(1->3)-[L-alpha-D-Hep-(1->7)]-4-O-PO3(2-)-L-alpha-D-Hep-(1->3)-4-O-PO3(2-)-L-alpha-D-Hep-(1->5)-[alpha-Kdo-(2->4)]-alpha-Kdo-(2->6)-lipid A => ADP + H+ + lipid A-core (rxn49924)
- ADP-L-glycero-D-manno-heptose + alpha-Hep-(1->5)-tetra-acylated lipid A (H. pylori) <=> ADP + H+ + alpha-Hep-(1->3)-alpha-Hep-(1->5)-tetra-acylated lipid A (H. pylori) (rxn57193)
- AMP + ADP-L-glycero-D-manno-heptose => ADP + H+ + SEP-540 (rxn59578)
- ADP-L-glycero-D-manno-heptose + an alpha-Hep-(1->3)-4-O-phospho-alpha-Hep-(1->5)-[alpha-Kdo-(2->4)]-alpha-Kdo-(2->6)-[lipid A] <=> ADP + H+ + an alpha-Hep-(1->7)-alpha-Hep-(1->3)-4-O-phospho-alpha-Hep-(1->5)-[alpha-Kdo-(2->4)]-alpha-Kdo-(2->6)-[lipid A] (rxn59601)
- ADP-L-glycero-D-manno-heptose + alpha-Hep-(1->3)-4-O-phospho-alpha-Hep-(1->5)-[alpha-Kdo-(2->4)]-alpha-Kdo-(2->6)-lipid A (E. coli) <=> ADP + H+ + (heptosyl)3-Kdo2-lipid A-phosphate (E. coli) (rxn59610)
- ADP-L-glycero-D-manno-heptose + an alpha-D-Kdo-(2->4)-alpha-D-Kdo-(2->6)-[lipid A] <=> ADP + H+ + an alpha-Hep-(1->5)-[alpha-Kdo-(2->4)]-alpha-Kdo-(2->6)-[lipid A] (rxn59757)
- ADP-L-glycero-D-manno-heptose + alpha-D-Kdo-(2->6)-tetra-acylated lipid A (H. pylori) <=> ADP + H+ + alpha-Hep-(1->5)-tetra-acylated lipid A (H. pylori) (rxn60144)
- ADP-L-glycero-D-manno-heptose + an alpha-Hep-(1->5)-[alpha-Kdo-(2->4)]-alpha-Kdo-(2->6)-[lipid A] <=> ADP + H+ + an alpha-Hep-(1->3)-alpha-Hep-(1->5)-[alpha-Kdo-(2->4)]-alpha-Kdo-(2->6)-[lipid A] (rxn60520)